Organism: Influenza A virus (A/Ck/HK/96.1/02 (H5N1))
EC: 3.2.1.18
Specific function: Catalyzes the removal of terminal sialic acid residues from viral and cellular glycoconjugates. Cleaves off the terminal sialic acids on the glycosylated HA during virus budding to facilitate virus release. Additionally helps virus spread through the circulation by further removing sialic acids from the cell surface. These cleavages prevent self-aggregation and ensure the efficient spread of the progeny virus from cell to cell. Otherwise, infection would be limited to one round of replication. Described as a receptor-destroying enzyme because it cleaves a terminal sialic acid from the cellular receptors. May facilitate viral invasion of the upper airways by cleaving the sialic acid moieties on the mucin of the airway epithelial cells. Likely to plays a role in the budding process through its association with lipid rafts during intracellular transport. May additionally display a raft-association independent effect on budding. Plays a role in the determination of host range restriction on replication and virulence. Sialidase activity in late endosome/lysosome traffic seems to enhance virus replication.
Domains: Neur (PF00064)

## Gene Ontology
Biological process: carbohydrate metabolic process; viral budding from plasma membrane
Cellular component: host cell plasma membrane; integral to membrane; virion membrane
Molecular function: exo-alpha-(2->8)-sialidase activity; exo-alpha-(2->6)-sialidase activity; exo-alpha-(2->3)-sialidase activity; metal ion binding

## References
PMID 15148370

Protein: Neuraminidase (gene NA, UniProt Q6J8D5, HMDBP14270)